malate-oxaloacetate shuttle II

Organism: Arabidopsis thaliana
Source: AraCyc PMN 17

Identifier: PWY-7048
Pathway class: Malate-oxaloacetate Shuttle
References: PMID 9774405, 8476924, 15032873

Summary:
So far malate-oxaloacetate (MAL-OAA) shuttle has been reported to operate between mitochondria and cytosol (See pathway malate-oxaloacetate shuttle I), as well as between plastid and cytosol (this pathway). This plastidic MAL-OAA shuttle transfers and balances reducing equivalents in the form of malate, between the chloroplast and the cytosol. It removes excess reducing power NADPH from the chloroplast, i.e. NADPH generated by the photosynthetic electron transfer. In this way the electron acceptor NADP+ is regenerated, so that electron transfer and its coupled ATP synthesis can continue. The plastidic MAL-OAA shuttle not only operates in the light, it also operates in the dark, i.e. in chromoplasts and dark-grown chloroplasts. The difference from the light pathway is that in the dark, NADH (as well as ATP) is generated by the glycolic route (glycolysis I), and as such a NADH-MDH is involved in removing NADH (instead of NADPH) from the chloroplast [PMID 15032873]. In the MAL-OAA shuttle, malate can be regarded as an indirect hydrogen carrier.

Reactions in order:
1. oxaloacetate [in] => oxaloacetate [out] (TRANS-RXN-226)
   no enzyme is linked to this step in the database
   follows step 4
2. H+ + NADPH + oxaloacetate <=> (S)-malate + NADP+ (EC 1.1.1.82; MALATE-DEHYDROGENASE-NADP+-RXN)
   no enzyme is linked to this step in the database
3. (S)-malate [in] => (S)-malate [out] (TRANS-RXN-225)
   no enzyme is linked to this step in the database
   follows step 4
4. (S)-malate + NAD+ <=> oxaloacetate + NADH + H+ (EC 1.1.1.37; MALATE-DEH-RXN)
   enzyme: (S)-malate dehydrogenase (NAD(+), oxaloacetate-forming), encoded by AT3G53910, AT5G43330
   enzyme: Malate dehydrogenase 1, cytoplasmic, encoded by c-NAD-MDH1 (AT1G04410); evidence: PMID 15923328
   enzyme: malate dehydrogenase, encoded by PMDH2 (AT5G09660); located in peroxisome; evidence: PMID 17376163. Note: The cDNA encoding a peroxisomal malate dehydrogenase (PMDH2) was identified and characterized in Arabidopsis thaliana. It could be demonstrated that the enzyme is involved in fatty acid β-oxidation through providing NAD to the enzymatic conversion of fatty acyl CoA to acetyl CoA. The enzyme does not participate directly in the glyoxylate cycle as previously discussed [PMID 17376163].
   enzyme: malate dehydrogenase (NAD), encoded by pNAD-MDH (AT3G47520); located in chloroplast; evidence: PMID 9774405. Note: The protein encoded by the Arabidopsis thaliana MDH gene was expressed in E. coli. Crude extracts were shown to have malate dehydrogenase activity [PMID 9774405]. The protein was shown to be found in chloroplasts [PMID 9774405].
   enzyme: malate dehydrogenase, encoded by pNAD-MDH (AT3G47520); located in chloroplast; evidence: PMID 9774405. Note: The protein encoded by the Arabidopsis thaliana MDH gene was expressed in E. coli. Crude extracts were shown to have malate dehydrogenase activity [PMID 9774405]. The protein was shown to be found in chloroplasts [PMID 9774405].
   enzyme: malate dehydrogenase, encoded by mMDH2 (AT3G15020); located in mitochondrion; evidence: PMID 20876337. Note: mMDH2 is one of two mitochondrial malate dehydrogenases in Arabidopsis thaliana. Although an mdh2-1 mutant does not have an obviously aberrant phenotype, an mmdh1-2 mmdh2-1 double mutant has lower levels of leaf malate dehydrogenase activity (40% reduction) compared to an mmdh1-2 mutant (30% reduction), suggesting that both mMDH1 and mMDH2 are active malate dehydrogenases in Arabidopsis [PMID 20876337]. The larger contribution of mMDH1 to the malate dehydrogenase activity is consistent with it being the major isoform found in mitochondria according to proteomic analyses [PMID 18385124, 11743115]. The exclusive mitochondrial localization of these two MDH family members is further supported by the observation thatmmdh1-2 mmdh2-1 double mutants have no detectable mitochondrial malate dehydrogenase activity [PMID 20876337]. They have several other abnormalities, such as slow growth, reduced mitochondrial oxidation, and reduced net carbon dioxide assimilation [PMID 20876337]. Some aspects of the mmdh1-2 mmdh2-1 double mutant's phenotype indicate that the mMDHs in Arabidopsis may act primarily on OAA to promote malate formation in vivo[PMID 20876337].
   enzyme: Malate dehydrogenase 3, cytoplasmic, encoded by c-NAD-MDH3 (AT5G56720); evidence: PMID 15923328, 18820081
   enzyme: malate dehydrogenase, encoded by mMDH1 (AT1G53240); located in mitochondrion; evidence: PMID 20876337. Note: mMDH1 is one of two mitochondrial malate dehydrogenases in Arabidopsis thaliana, based on a mutant analysis that shows a 30% reduction in total leaf malate dehydrogenase activity in mmdh1-2 mutants. In addition, an mmdh1-2 mmdh2-1 double mutant has 40% lower levels of leaf malate dehydrogenase activity suggesting that both mMDH1 and mMDH2 are active malate dehydrogenases in Arabidopsis [PMID 20876337]. The larger contribution of mMDH1 to the malate dehydrogenase activity is consistent with it being the major isoform found in mitochondria according to proteomic analyses [PMID 18385124, 11743115]. The activity of this enzyme was additionally demonstrated when reintroduction of 35S:mMDH1 into the double mutant restored whole leaf malate dehydrogenase activity [PMID 20876337]. The exclusive mitochondrial localization of these two MDH family members is further supported by the observation thatmmdh1-2 mmdh2-1 double mutants have no detectable mitochondrial malate dehydrogenase activity [PMID 20876337]. They have several other abnormalities, such as slow growth, reduced mitochondrial oxidation, and reduced net carbon dioxide assimilation [PMID 20876337]. Some aspects of the mmdh1-2 mmdh2-1 double mutant's phenotype indicate that the mMDHs in Arabidopsis may act primarily on OAA to promote malate formation in vivo[PMID 20876337].
   enzyme: malate dehydrogenase, encoded by PMDH1 (AT2G22780); located in peroxisome; evidence: PMID 17376163. Note: The cDNA encoding a peroxisomal malate dehydrogenase (PMDH1) was identified and characterized in Arabidopsis thaliana. It could be demonstrated that the enzyme is involved in fatty acid β-oxidation through providing NAD to the enzymatic conversion of fatty acyl CoA to acetyl CoA. The enzyme does not participate directly in the glyoxylate cycle as previously discussed [PMID 17376163].
   follows step 1

Genes (12): AT3G53910, c-NAD-MDH2, c-NAD-MDH1, PMDH2, MDH, mMDH2, c-NAD-MDH3, mMDH1, PMDH1, mdh6, cMDH, cyMDH
